Organism: Homo sapiens

Ligands in cell-cell communication lists:
1. IFNA10 (Interferon alpha-10): listed by CellCall (via LIANA), CellChatDB (via LIANA), CellChatDB v2, CellPhoneDB v5, Cellinker (via LIANA), ICELLNET (via LIANA), ICELLNET v2, LIANA consensus, OmniPath ligrecextra; IFN-I signalling; secreted signaling; KEGG: hsa04060; Signaling by Interferon; ligand-receptor; Cytokine: type 2; PMID 15032600, 21856167
2. IFNA14 (Interferon alpha-14): listed by CellCall (via LIANA), CellChatDB (via LIANA), CellChatDB v2, CellPhoneDB v5, Cellinker (via LIANA), ICELLNET (via LIANA), ICELLNET v2, LIANA consensus, OmniPath ligrecextra; IFN-I signalling; secreted signaling; KEGG: hsa04060; Signaling by Interferon; ligand-receptor; Cytokine: type 2; PMID 15032600, 21856167
3. IFNA16 (Interferon alpha-16): listed by CellCall (via LIANA), CellChatDB (via LIANA), CellChatDB v2, CellPhoneDB v5, Cellinker (via LIANA), ICELLNET (via LIANA), ICELLNET v2, LIANA consensus, OmniPath ligrecextra; IFN-I signalling; secreted signaling; KEGG: hsa04060; Signaling by Interferon; ligand-receptor; Cytokine: type 2; PMID 15032600, 21856167
4. IFNA17 (Interferon alpha-17): listed by CellCall (via LIANA), CellChatDB (via LIANA), CellChatDB v2, CellPhoneDB v5, Cellinker (via LIANA), ICELLNET (via LIANA), ICELLNET v2, LIANA consensus, OmniPath ligrecextra; IFN-I signalling; secreted signaling; KEGG: hsa04060; Signaling by Interferon; ligand-receptor; Cytokine: type 2; PMID 15032600, 21856167
5. IFNA2 (Interferon alpha-2): listed by CellCall (via LIANA), CellChatDB (via LIANA), CellChatDB v2, CellPhoneDB v5, Cellinker (via LIANA), ICELLNET (via LIANA), ICELLNET v2, LIANA consensus, OmniPath ligrecextra; IFN-I signalling; secreted signaling; KEGG: hsa04060; Signaling by Interferon; ligand-receptor; Cytokine: type 2; PMID 15032600, 11888273, 1834641, 10339405
6. IFNA21 (Interferon alpha-21): listed by CellCall (via LIANA), CellChatDB (via LIANA), CellChatDB v2, CellPhoneDB v5, Cellinker (via LIANA), ICELLNET (via LIANA), ICELLNET v2, LIANA consensus, OmniPath ligrecextra; IFN-I signalling; secreted signaling; KEGG: hsa04060; Signaling by Interferon; ligand-receptor; Cytokine: type 2; PMID 15032600, 21856167
7. IFNA4 (Interferon alpha-4): listed by CellCall (via LIANA), CellChatDB (via LIANA), CellChatDB v2, CellPhoneDB v5, Cellinker (via LIANA), ICELLNET (via LIANA), ICELLNET v2, LIANA consensus, OmniPath ligrecextra; IFN-I signalling; secreted signaling; KEGG: hsa04060; Signaling by Interferon; ligand-receptor; Cytokine: type 2; PMID 15032600, 21856167
8. IFNA5 (Interferon alpha-5): listed by CellCall (via LIANA), CellChatDB (via LIANA), CellChatDB v2, CellPhoneDB v5, Cellinker (via LIANA), ICELLNET (via LIANA), ICELLNET v2, LIANA consensus, OmniPath ligrecextra; IFN-I signalling; secreted signaling; KEGG: hsa04060; Signaling by Interferon; ligand-receptor; Cytokine: type 2; PMID 15032600, 10395669, 21856167
9. IFNA6 (Interferon alpha-6): listed by CellCall (via LIANA), CellChatDB (via LIANA), CellChatDB v2, CellPhoneDB v5, Cellinker (via LIANA), ICELLNET (via LIANA), ICELLNET v2, LIANA consensus, OmniPath ligrecextra; IFN-I signalling; secreted signaling; KEGG: hsa04060; Signaling by Interferon; ligand-receptor; Cytokine: type 2; PMID 15032600, 21856167
10. IFNA7 (Interferon alpha-7): listed by CellCall (via LIANA), CellChatDB (via LIANA), CellChatDB v2, CellPhoneDB v5, Cellinker (via LIANA), ICELLNET (via LIANA), ICELLNET v2, LIANA consensus, OmniPath ligrecextra; IFN-I signalling; secreted signaling; KEGG: hsa04060; Signaling by Interferon; ligand-receptor; Cytokine: type 2; PMID 15032600, 21856167
11. IFNA8 (Interferon alpha-8): listed by CellCall (via LIANA), CellChatDB (via LIANA), CellChatDB v2, CellPhoneDB v5, Cellinker (via LIANA), ICELLNET (via LIANA), ICELLNET v2, LIANA consensus, OmniPath ligrecextra; IFN-I signalling; secreted signaling; KEGG: hsa04060; Signaling by Interferon; ligand-receptor; Cytokine: type 2; PMID 15032600, 8969169, 21856167
12. IFNB1 (Interferon beta): listed by CellCall (via LIANA), CellChatDB (via LIANA), CellChatDB v2, CellPhoneDB v5, Cellinker (via LIANA), ICELLNET (via LIANA), ICELLNET v2, LIANA consensus, OmniPath ligrecextra; IFN-I signalling; secreted signaling; KEGG: hsa04060; Signaling by Interferon; ligand-receptor; Cytokine: type 2; stimulation; PMID 9208871, 15032600, 10395669, 11278538, 1834641
13. IFNE (Interferon epsilon): listed by CellChatDB (via LIANA), CellChatDB v2, CellPhoneDB v5, Cellinker (via LIANA), ICELLNET (via LIANA), ICELLNET v2, LIANA consensus, OmniPath ligrecextra; IFN-I signalling; secreted signaling; KEGG: hsa04060; Signaling by Interferon; ligand-receptor; Cytokine: type 2; PMID 9208871, 23449591
14. IFNK (Interferon kappa): listed by CellChatDB (via LIANA), CellChatDB v2, CellPhoneDB v5, Cellinker (via LIANA), ICELLNET (via LIANA), ICELLNET v2, LIANA consensus, OmniPath ligrecextra; IFN-I signalling; secreted signaling; KEGG: hsa04060; Signaling by Interferon; ligand-receptor; Cytokine: type 2; PMID 9208871, 11514542
15. IFNW1 (Interferon omega-1): listed by CellChatDB (via LIANA), CellChatDB v2, CellPhoneDB v5, Cellinker (via LIANA), ICELLNET (via LIANA), ICELLNET v2, LIANA consensus, OmniPath ligrecextra; IFN-I signalling; secreted signaling; KEGG: hsa04060; Signaling by Interferon; ligand-receptor; Cytokine: type 2; stimulation; PMID 9208871, 15032600, 11278538, 1834641
16. IFNA1 (Interferon alpha-1): listed by CellChatDB (via LIANA), CellChatDB v2, CellPhoneDB v5, Cellinker (via LIANA), ICELLNET (via LIANA), ICELLNET v2, LIANA consensus; IFN-I signalling; secreted signaling; KEGG: hsa04060; Signaling by Interferon; ligand-receptor; Cytokine: type 2; PMID 9208871, 15032600
17. IFNA13 (Interferon alpha-13): listed by CellChatDB v2, OmniPath ligrecextra; IFN-I signalling; secreted signaling; KEGG: hsa04060; stimulation; PMID 11698684, 11278538, 15032600, 7932753
18. IFNA1;: listed by CellCall (via LIANA)

Receptor: IFNAR1+IFNAR2